Positive feedback loop involving the oxLDL/LOX-1 signaling pathway and LOX-1 modulators
LOX-1 in atherosclerosis: biological functions and pharmacological modifiers. Suowen Xu, et al. Cell Mol Life Sci. ;70(16):2859-2872. PMC4142049, F2

Positive feedback loop involving the oxLDL/LOX-1 signaling pathway and LOX-1 modulators. LDL is oxidized within the vascular wall under atherogenic conditions to form oxLDL. The binding of oxLDL to LOX-1 activates the NADPH oxidase on the cell membrane that results in the quick increase of intracellular ROS formation. Increased ROS activates the redox-sensitive NF-κB signaling pathway, generating three responses: (1) increases binding to LOX-1 promoter, therefore, increases LOX-1 expression and amplifies LOX-1-mediated oxLDL uptake; (2) enhances Ang-II type 1 receptor expression; (3) augments downstream pro-inflammatory cytokine and chemokine expression, such as P-selectin, E-selectin, VCAM-1, ICAM-1, and MCP-1, resulting in increased recruitment of monocytes to endothelial cells. LOX-1 modulators are demonstrated to function at each critical step of this feedback loop. oxLDL oxidized LDL, ROS reactive oxygen species, AT1R Ang-II type 1 receptor, NF-κB nuclear factor-kappa B

Text mining of the figure suggests these Homo sapiens genes: CXCL5, OLR1, CXCL10, CXCL13, CXCL9, AR, PPBP, CXCL11, CXCL3, CXCL6, CXCL8, CXCL14, CXCL12, CXCL2, PF4, CXCL1
